S-adenosyl-L-methionine cycle

Organism: Pseudomonas aeruginosa PAO1
Source: PAMDB

Proteins
S-adenosylmethionine synthase (metK, PA0546)

Metabolites
5-Methyltetrahydrofolic acid; Phosphate; Tetrahydrofolic acid; Water; Pyrophosphate; Adenine; Betaine; Hydrogen Ion; Adenosine triphosphate; L-Methionine; Homocysteine; Dimethylglycine; S-Adenosylhomocysteine; S-Adenosylmethionine